Reaction: Na(+) [side 1] + allopurinol [side 1] = Na(+) [side 2] + allopurinol [side 2]
Mass and charge balanced. Transport between compartments.

The same reaction in each source database:
- BiGG: Sodium [cytosol] + Allopurinol [cytosol] = Sodium [extracellular] + Allopurinol [extracellular]
- VMH: Sodium [extracellular] + allopurinol [extracellular] => Sodium [cytosol] + allopurinol [cytosol]

Names: Uptake of allopurinol by the enterocytes

Source identifiers: BiGG ALLOP1tu, VMH ALLOP1tu
MetaNetX MNXR154586
